Organism: Clostridium acetobutylicum (strain ATCC 824 / DSM 792 / JCM 1419 / IAM 19013 / LMG 5710 / NBRC 13948 / NRRL B-527 / VKM B-1787 / 2291 / W)

Sub-pathway: glutathione from L-cysteine and L-glutamate
Step 1 of 2: Glutamate--cysteine ligase, gene gshA (CA_C1539), UniProt Q97IV1, EC 6.3.2.2
  L-cysteine + L-glutamate + ATP = gamma-L-glutamyl-L-cysteine + ADP + phosphate + H(+) [RHEA:13285]
  Evidence for the pathway: by sequence model

Pathway: glutathione biosynthesis (sulfur metabolism) in Clostridium acetobutylicum (strain ATCC 824 / DSM 792 / JCM 1419 / IAM 19013 / LMG 5710 / NBRC 13948 / NRRL B-527 / VKM B-1787 / 2291 / W).
